RNF19B (ring finger protein 19B)
Signalling relations curated in SPIKE. Organism: Homo sapiens.

Interacts with: UBE2L6 (IP) [PMID 16709802]; UBE2L3 (IP) [PMID 16709802]; UCKL1 (IP) [PMID 16709802]